# The Synthetic Transmembrane Pore-forming Beta-Barrel Protein (PBBP) Family (TC 1.D.150)

Transporter Classification Database family. Class 1: Channels/Pores; subclass 1.D: Non-Ribosomally Synthesized Channels.

The Synthetic Transmembrane Pore-forming Beta-Barrel Protein (PBBP) Family Transmembrane beta-barrel proteins (TMBs) can be used for single-molecule analytical technologies because they can spontaneously fold and insert into membranes and form stable pores, but the range of pore properties that can be achieved by repurposing natural TMBs is limited. Vorobieva et al. 2021 leveraged the power of de novo computational design coupled with a "hypothesis, design, and test" approach to determine TMB design principles, notably, the importance of negative design to slow beta-sheet assembly. They designed new eight-stranded TMBs, with no homology to known TMBs, that insert and fold reversibly into synthetic lipid membranes and have nuclear magnetic resonance and x-ray crystal structures very similar to the computational models. These advances should enable the custom design of pores for a wide range of applications (Vorobieva et al. 2021 ).